Organism: Homo sapiens
Source: DisGeNet, disease

Members (2):
1. APOA5, LIPI

Category: Hyperlipoproteinemia Type IV